DTTP biosynthesis in Chromobacterium violaceum (strain ATCC 12472 / DSM 30191 / JCM 1249 / CCUG 213 / NBRC 12614 / NCIMB 9131 / NCTC 9757 / MK)

Class: Pyrimidine metabolism

Member: Thymidylate synthase, gene thyA (CV_1027), UniProt Q7NZ95, EC 2.1.1.45
  dUMP + (6R)-5,10-methylene-5,6,7,8-tetrahydrofolate = 7,8-dihydrofolate + dTMP [RHEA:12104]
  Location: Cytoplasm
  Evidence for the pathway: by sequence model
